A biochemical reaction

Equation:
D-Alanine + Acetyl-CoA <=> 2-Amino-4-oxopentanoic acid + CoA

Compounds:
* CoA (C00010, C21H36N7O16P3S)
* Acetyl-CoA (C00024, C23H38N7O17P3S)
* D-Alanine (C00133, C3H7NO2)
* 2-Amino-4-oxopentanoic acid (C03341, C5H9NO3)

Substrate-product pairs:
* CoA / Acetyl-CoA (RC00004)
* D-Alanine / 2-Amino-4-oxopentanoic acid (RC00284)

Name of this reaction: 2-amino-4-ketopentanoate thiolase
KEGG reaction R00399
Also called: acetyl-CoA:D-alanine C-acyltransferase

Enzymes:
* 2-amino-4-oxopentanoate thiolase (EC 2.3.1.263)

Cross-references:
* RHEA: 51439

References:
* Fonknechten N et al. A conserved gene cluster rules anaerobic oxidative degradation of L-ornithine. J Bacteriol 191:3162-7 (2009) PMID:19251850
